Target: CAMKK2
Organism: Homo sapiens
Identifier: Q96RR4
Protein name: Calcium/calmodulin-dependent protein kinase kinase 2

Regulation collected from pathway and interaction resources:
- CAMKK2 (Calcium/calmodulin-dependent protein kinase kinase 2) activates CAMKK2 [HINT, PhosphoSite, SIGNOR, iPTMnet; PMID 20562859, 29649512, 29653895, 26395653, 32216002, 22778263, 9822657]
- CALM3 (Calmodulin-3) activates CAMKK2 [CA1, Cui2007, HINT, SIGNOR, Wang; PMID 10187789, 20562859, 33961781, 35271311, 9822657]
- CALM1 (Calmodulin-1) activates CAMKK2 [CA1, Cui2007, HPRD, SIGNOR, Wang; PMID 10187789, 11395482, 9822657]
- PRKACA (cAMP-dependent protein kinase catalytic subunit alpha) inhibits CAMKK2 [CA1, Cui2007, PhosphoSite, Wang; PMID 10187789, 15209507, 32913128]
- CALM2 (Calmodulin-2) activates CAMKK2 [CA1, Cui2007, SIGNOR, Wang; PMID 10187789, 9822657]
- CAMK1 (Calcium/calmodulin-dependent protein kinase type 1) acts on CAMKK2 [HPRD, PhosphoPoint; PMID 11395482, 9822657]
- CAMK4 (Calcium/calmodulin-dependent protein kinase type IV) acts on CAMKK2 [HPRD, PhosphoPoint; PMID 11395482, 9822657]
- DAPK1 (Death-associated protein kinase 1) inhibits CAMKK2 [HPRD, Kinexus, PhosphoPoint, PhosphoSite, SIGNOR, SPIKE, iPTMnet, phosphoELM; PMID 15209507, 18691976]
- CDK5 (Cyclin-dependent kinase 5) inhibits CAMKK2 [SIGNOR, iPTMnet; PMID 22778263]
- DAPK2 (Death-associated protein kinase 2) acts on CAMKK2 [HPRD, PhosphoPoint, PhosphoSite, phosphoELM; PMID 15209507]
- DAPK3 (Death-associated protein kinase 3) acts on CAMKK2 [HPRD, PhosphoPoint, PhosphoSite, phosphoELM; PMID 15209507]
- GSK3A (Glycogen synthase kinase-3 alpha) inhibits CAMKK2 [SIGNOR, iPTMnet; PMID 22778263]
- GSK3B (Glycogen synthase kinase-3 beta) inhibits CAMKK2 [SIGNOR, iPTMnet; PMID 22778263]
- Signalling regulators without a cited paper, each activates CAMKK2: CALML6 [KEGG]
- Signalling regulators without a cited paper, each acts on CAMKK2: SGK1 [PhosphoPoint]; STK17A, STK17B [HPRD, PhosphoSite, phosphoELM]
- Small molecules without a cited paper, each acts on CAMKK2: 135410875 [CancerDrugsDB]
- Phosphorylation at Thr85 by CAMKK2 [PhosphoSite, RLIMS-P; PMID 26395653, 28230171]
- Phosphorylation at Ser100 by PRKACA [PhosphoSite]
- Phosphorylation at Ser129 by GSK3B [SIGNOR; PMID 22778263]; CDK5 [SIGNOR; PMID 22778263]; GSK3A [SIGNOR; PMID 22778263]
- Phosphorylation at Ser133 by GSK3B [SIGNOR; PMID 22778263]; CDK5 [SIGNOR; PMID 22778263]; GSK3A [SIGNOR; PMID 22778263]
- Phosphorylation at Ser137 by GSK3B [SIGNOR; PMID 22778263]; CDK5 [SIGNOR; PMID 22778263]; GSK3A [SIGNOR; PMID 22778263]
- Phosphorylation at Thr483 by CAMKK2 [SIGNOR; PMID 22778263]
- Phosphorylation at Ser495 by PRKACA [PhosphoSite]
- Phosphorylation at Ser511 by DAPK1 [HPRD, KEA, PhosphoSite, SIGNOR, phosphoELM; PMID 15209507, 18691976]; DAPK2 [HPRD, KEA, PhosphoSite, phosphoELM; PMID 15209507]; DAPK3 [HPRD, KEA, PhosphoSite, phosphoELM; PMID 15209507]; PRKACA [PhosphoSite]; STK17A [HPRD, PhosphoSite, phosphoELM]; STK17B [HPRD, PhosphoSite, phosphoELM]

Intercellular roles and location: intracellular, receptor
SIGNOR pathways: Thyroid Hormone Metabolism
NetPath pathways: Ghrelin